Pathway: Lipid metabolism
Organism: Caenorhabditis elegans

Class: Lipid metabolism

Member: Epoxide hydrolase 1, gene ceeh-1, UniProt G5EBI4, EC 3.3.2.10
  an epoxide + H2O => an ethanediol [RHEA:19037] PMID:18267101
  8,9-epoxy-(5Z,11Z,14Z)-eicosatrienoate + H2O => 8,9-dihydroxy-(5Z,11Z,14Z)-eicosatrienoate [RHEA:44048] PMID:18267101
  11,12-epoxy-(5Z,8Z,14Z)-eicosatrienoate + H2O => 11,12-dihydroxy-(5Z,8Z,14Z)-eicosatrienoate [RHEA:44044] PMID:18267101
  14,15-epoxy-(5Z,8Z,11Z)-eicosatrienoate + H2O => 14,15-dihydroxy-(5Z,8Z,11Z)-eicosatrienoate [RHEA:44040] PMID:18267101
  12,13-epoxy-(9Z)-octadecenoate + H2O => 12,13-dihydroxy-(9Z)-octadecenoate [RHEA:44036] PMID:18267101
  9,10-epoxy-(12Z)-octadecenoate + H2O => 9,10-dihydroxy-(12Z)-octadecenoate [RHEA:44032] PMID:18267101
  Location: Membrane; Single-pass membrane protein
  Evidence for the pathway: curator inference (PMID:18267101)
Member: Epoxide hydrolase 2, gene ceeh-2, UniProt G5EDL5, EC 3.3.2.10
  an epoxide + H2O = an ethanediol [RHEA:19037] PMID:18267101
  Evidence for the pathway: curator inference (PMID:18267101)
